# probe 2.1 [PMID: 24187130]
Type: synthetic organic

Targets:
1. κ receptor [OPRK1] (agonist, selective; pKi 9.5; human; PMID 24187130)
2. κ receptor [OPRK1] (agonist, biased agonist, selective; pEC50 7.1; human; PMID 24187130)
3. κ receptor [OPRK1] (agonist, biased agonist, selective; pEC50 5.0; human; PMID 24187130)